Candidate Homo sapiens genes, from OCR of the figure and alias matching: EGF, PC, EGFR
Candidate Mus musculus genes, from OCR of the figure and alias matching: Egf, pc, Egfr

Caption: Schematic representation of the effect of conventional treatment (Conv) and novel treatment (TKIs) on tumor behavior through the EGF-EGFR pathway. While the conventional treatment can only increase the death rate of PCs and TCs, TKIs can both decrease the proliferation rate of CSCs and PCs and increase the death rate of CSCs, PCs and TCs.
Paper: Cancer stem cell, niche and EGFR decide tumor development and treatment response: A bio-computational Simulation Study. Xiuwei Zhu, et al. J Theor Biol. ;269(1):138-149. PMC3153880, F3
Pathway figure: Schematic representation of the effect of conventional treatment (Conv) and novel treatment (TKIs) on tumor behavior through the EGF-EGFR pathway
